Caption: 1-propanol biosynthetic pathways tested in silico. Black reactions are natively present and yellow are heterologous. Theoretical carbon yields, obtained by maximizing for 1-propanol production on either glucose or glucose and glycerol, are listed under each pathway
Paper: A metabolic reconstruction of Lactobacillus reuteri JCM 1112 and analysis of its potential as a cell factory. Thordis Kristjansdottir, et al. Microb Cell Fact. 2019;18:186. PMC6821008, F6
Pathway figure: 1-propanol biosynthetic pathways tested in silico
